# acyl-CoA:glycine N-acyltransferase
KEGG reaction R00395

[Equation]
Acyl-CoA + Glycine <=> CoA + N-Acylglycine

[Compounds]
* CoA (C00010, C21H36N7O16P3S)
* Glycine (C00037, C2H5NO2)
* Acyl-CoA (C00040, C22H35N7O17P3SR)
* N-Acylglycine (C02055, C3H4NO3R)

[Substrate-product pairs]
* CoA / Acyl-CoA (RC00004)
* Glycine / N-Acylglycine (RC00096)

[Enzymes]
* glycine N-acyltransferase (EC 2.3.1.13)

[Comment]
* general reaction

[Cross-references]
* RHEA: 19872
